cdkal1 (ZFIN:ZDB-GENE-040426-1443)
Organism: Danio rerio
Type: Gene Ontology causal activity model

Annotated activities:
- cdkal1 acts causally upstream of or within endocrine pancreas development [PMID 26963759]
- cdkal1 acts causally upstream of or within type B pancreatic cell development [PMID 26963759]
- cdkal1 acts causally upstream of or within pancreas regeneration [PMID 26963759]